# ALDOB
Type: protein
Organism: Homo sapiens
Identifier: P05062
Protein name: Fructose-bisphosphate aldolase B

Curated causal relations that act on it:
- DBP (D site-binding protein) increases the expression of ALDOB by transcriptional regulation (indirect).
  Evidence (PMID 8383844; Homo sapiens, Hep-G2 cell): Contransfection experiments of aldolase B/CAT constructs and of expression vectors for different transcription factors were carried out in human hepatoma Hep G2 cells. We found that DBP and HNF-1 are strong transactivators of the aldolase B promoter while C/EBP and vHNF-1 are only weak activators
- HNF1A (Hepatocyte nuclear factor 1-alpha) increases the expression of ALDOB by transcriptional regulation (indirect).
  Evidence (PMID 8383844; Homo sapiens): Contransfection experiments of aldolase B/CAT constructs and of expression vectors for different transcription factors were carried out in human hepatoma Hep G2 cells. We found that DBP and HNF-1 are strong transactivators of the aldolase B promoter while C/EBP and vHNF-1 are only weak activators
- NCOA1 (Nuclear receptor coactivator 1) increases the expression of ALDOB by transcriptional regulation (indirect).
  Evidence (PMID 16891307; Homo sapiens, Hep-G2 cell): Overexpression of SRC1 and PGC1alpha by recombinant adenoviruses led to a significant up-regulation of well characterized HNF4alpha-dependent genes (ApoCIII, ApoAV, PEPCK, AldoB, OTC, and CYP7A1) and forced HepG2 cells toward a more differentiated phenotype as demonstrated by increased ureogenic rate.
- PPARGC1A (Peroxisome proliferator-activated receptor gamma coactivator 1-alpha) increases the expression of ALDOB by transcriptional regulation (indirect).
  Evidence (PMID 16891307; Homo sapiens, Hep-G2 cell): Overexpression of SRC1 and PGC1alpha by recombinant adenoviruses led to a significant up-regulation of well characterized HNF4alpha-dependent genes (ApoCIII, ApoAV, PEPCK, AldoB, OTC, and CYP7A1) and forced HepG2 cells toward a more differentiated phenotype as demonstrated by increased ureogenic rate.